Relationship between VHP-1 and MAPK pathways
The Caenorhabditis elegans MAPK phosphatase VHP-1 mediates a novel JNK-like signaling pathway in stress response. Tomoaki Mizuno, et al. EMBO J. 2004 Jun 2;23(11):2226-2234. PMC419906, F8

Relationship between VHP-1 and MAPK pathways. See text for details.

Text mining of the figure suggests these Caenorhabditis elegans genes: mlk-1, sek-1, mek-1
